Organism: Homo sapiens
Source: DisGeNet, disease

Members (2):
- APOE, PSEN2

Category: ALZHEIMER DISEASE 4